Balhimycin biosynthetic gene cluster (DoBISCUIT) (part 3 of 3)

strain DSM 5908

- hmo (Balhi_00260, Y16952 53712-54788, +): putative 4-hydroxymandelate oxidase. Hpg; 2.1 modification addition of extender units; EC 1.1.3.46
  PMID 11137816: Biosynthesis of L-p-hydroxyphenylglycine, a non-proteinogenic amino acid constituent of peptide antibiotics. (Chem Biol. , 2000) PMID 12240298: Characterisation of a hydroxymandelate oxidase involved in the biosynthesis of two unusual amino acids occurring in the vancomycin group of antibiotics. (Chem Commun (Camb). , 2001) Curator's comment: BLAST id86% Amycolatopsis orientalis PCZA361.2 --- [PMID: 11137816](2000) L-p-hydroxyphenylglycine(Hpg)はvancomycinグループの抗生物質のaglyconeで構造的役割をする。L-p-hydroxyphenylglycineを生合成する経路に提唱された酵素の特徴づけを、chloroeremomycin生合成gene clusterのタンパクで確認している。 Hmo(ORF22)をmaltose binding protein (MBP)とのfusion proteinとしてクローニングし、活性測定に使用。反応産物はHPLCのretention timeの一致で判断されている。 Hmoにより、D,L-p-hydroxymandelateの半分がp-hydroxybenzoylformateへと変換された。 D- and L-mandelateを基質とすると、L-mandelateのみがbenzoylformateへと変換された。 以上から拡大解釈して、Hmoの基質にL-p-hydroxymandelateを割り当てた。 p-hydroxyphenylpyruvateはHmoによって変換されず、HmaS(ORF21)とHmoの両方があるときにp-hydroxybenzoylformateまで変換された。この論文で、HmaSはp-hydroxyphenylpyruvate → p-hydroxymandelateへの変換を触媒することが確認されている。 prephenate ↓ prephenate dehydrogenase (ORF1) p-hydroxyphenylpyruvate ↓ 4-hydroxymandelate synthase (ORF21, HmaS) L-p-hydroxymandelate ↓ L-p-hydroxymandelate oxidase (ORF22, Hmo) p-hydroxybenzoylformate ↓ L-p-hydroxyphenylglycine transaminase (ORF17, HpgT) L-p-hydroxyphenylglycine --- [PMID: 12240298](2001) chloroeremomycin gene cluster由来ORF22がクローニング、発現、精製された。このタンパクは、4-hydroxymandelic acid または 3,5-dihydroxymandelic acidを基質として、対応するケト酸を産生することが確認された。 こ
- Balhi_00270 (Y16952 54879-56237, +): putative transporter. 5.1 general function
  note: orf7
  PMID 21690280: Self-resistance and cell wall composition in the glycopeptide producer Amycolatopsis balhimycina. (Antimicrob Agents Chemother. , 2011) Curator's comment: balhimycin生合成gene cluster内でグリコペプチド耐性に関与するかもしれない遺伝子として、orf7, vnlR, vnlS, vanYbを同定。 orf7はNa+/H+ antiporter geneに50%以上の相同性あり。 しかしorf7のin-frame deletion mutantは、balhimycinの産生と耐性に影響しなかった。 Family/Domain FD IPR006153 Curator's comment: [IPR006153] Cation/H+ exchanger (Domain) Molecular Function GO:0015299 solute:proton antiporter activity
- dvaA (Balhi_00280, Y16952 56501-57913, +): putative dTDP-4-keto-6-deoxy-D-glucose 2,3-dehydratase. dehydrovancosamine; 2.3 modification addition of sugar moiety
  PMID 11035791: Deoxysugars in glycopeptide antibiotics: enzymatic synthesis of TDP-L-epivancosamine in chloroeremomycin biosynthesis. (Proc Natl Acad Sci U S A. , 2000) PMID 23473392: Structure of EvaA: a paradigm for sugar 2,3-dehydratases. (Biochemistry. , 2013) Curator's comment: BLAST id90% Amycolatopsis orientalis (Nocardia orientalis) PCZA361.3 ORF23(EvaA)に相当するentry. --- [PMID: 11035791](2000) dTDP-4-keto-6-deoxy-D-glucoseからdTDP-L-epivancosamineを生合成する5つの酵素を、E.coliで発現・精製し、特徴づけしている。 ORF23はdTDP-6-deoxy-4-keto-D-glucoseを基質として、2,6-dideoxy-3,4-diketo-dTDP sugarの分解化合物をもたらした。ORF23とORF25の組み合わせは、C-3アミノ基がequatorialなdTDP-3-amino-2,3,6-trideoxy-D-threo-hexopyranos-4-uloseをもたらした。 すべての結果から提唱されている経路は次の通り。 dTDP-4-keto-6-deoxy-D-glucose ↓ ORF23(EvaA): C-2 deoxygenation ↓ ORF25(EvaB): C-3 amination dTDP-3-amino-2,3,6-trideoxy-D-threo-hexopyranos-4-ulose ↓ ORF14(EvaC): C-3 methylation dTDP-3-amino-2,3,6-trideoxy-3-C-methyl-D-erythro-hexopyranos-4-ulose ↓ ORF26(EvaD): C-5 epimerization ↓ ORF24(EvaE): C-4 ketoreduction dTDP-L-epivancosamine --- [PMID: 23473392](2013) 本文未確認。 EvaAの構造解析。 EvaAは2量体で、2つのdTDP-sugar binding pockets A and Bが各subunitに存在する。site-directed mutagenesis実験と活性分析に基づき、pocket Aがactive siteとして機能し、pocket Bは遺伝子複製現象の残遺物であると思われる。
- dvaE (Balhi_00290, Y16952 57915-58214, +): hypothetical protein. 5.4 hypothetical protein
  note: probably not active because of an in frame deletion of 226 aa
  PMID 19374994: Chapter 18. Molecular genetic approaches to analyze glycopeptide biosynthesis. (Methods Enzymol. , 2009) Curator's comment: Amycolatopsis balhimycina_dvaE Putative 4-ketoreductase このORFを同定した論文は不明。 機能についての実験報告もなし。 --- [PMID: 19374994](2009) グリコペプチド系抗生物質の生合成についてまとめられている。 balhimycin産生菌A. balhimycinaではevaE-homologue geneにおける自然発生のdeletionがoxo-vancosamine(=dehydrovancosamine)の段階での生合成停止をもたらす、と述べられている。 Related Reference ACC O52794 NITE Chlor_00250 PmId PMID 11035791: Deoxysugars in glycopeptide antibiotics: enzymatic synthesis of TDP-L-epivancosamine in chloroeremomycin biosynthesis. (Proc Natl Acad Sci U S A. , 2000) Curator's comment: BLAST id69%, aa20-245に226aaのgapあり。 Amycolatopsis orientalis (Nocardia orientalis) PCZA361.4 ORF24(EvaE)に相当するentry. dTDP-4-keto-6-deoxy-D-glucoseからdTDP-L-epivancosamineを生合成する5つの酵素を、E.coliで発現・精製し、特徴づけしている。 ORF26でdTDP-3-amino-2,3,6-trideoxy-3-C-methyl-D-erythro-hexopyranos-4-uloseを反応させると、分子量は変わらないがchromatographyだと明らかに異なる化合物をもたらしたことから、ORF26はC-5 epimeraseとして機能すると予測された。C-5での重水素の取り込みで、これを確認している。 さらにORF24と補助基質NADPHを追加して反応させると、dTDP-L-epivancosamineが得られた。 すべての結果から提唱されている経路は次の通り。 dTDP-4-keto-6-deoxy-D-glucose ↓ ORF23(EvaA): C-2 deoxygenation ↓ ORF25(EvaB): C-3 amination dTDP-3-amino-2,3,6-trideoxy-D-threo-hexopyranos-4-ulose ↓ ORF14(EvaC): C-3 methylation dTDP-3-amino-2,3,6-trideoxy-3-C-methyl-D-erythro-hexopyranos-4-ulose ↓ ORF26(EvaD): C-5 epimerization (dehydrovancosamine) ↓ ORF24(EvaE): C-4 ketoreduction dTDP-L-epivancosamine
- dvaB (Balhi_00300, Y16952 58211-59320, +): putative dTDP-hexose C-3 aminotransferase. dehydrovancosamine; 2.3 modification addition of sugar moiety; EC 2.6.1.-
  PMID 11035791: Deoxysugars in glycopeptide antibiotics: enzymatic synthesis of TDP-L-epivancosamine in chloroeremomycin biosynthesis. (Proc Natl Acad Sci U S A. , 2000) Curator's comment: BLAST id92% Amycolatopsis orientalis (Nocardia orientalis) PCZA361.5 ORF25(EvaB)に相当するentry. dTDP-4-keto-6-deoxy-D-glucoseからdTDP-L-epivancosamineを生合成する5つの酵素を、E.coliで発現・精製し、特徴づけしている。 ORF23はdTDP-6-deoxy-4-keto-D-glucoseを基質として、2,6-dideoxy-3,4-diketo-dTDP sugarの分解化合物をもたらした。ORF23とORF25の組み合わせは、C-3アミノ基がequatorialなdTDP-3-amino-2,3,6-trideoxy-D-threo-hexopyranos-4-uloseをもたらした。 ORF25の補酵素としてPLPを使用。amino donorとして6つのアミノ酸を調査し、L-Gluが好まれた補助基質であると同定した。 すべての結果から提唱されている経路は次の通り。 dTDP-4-keto-6-deoxy-D-glucose ↓ ORF23(EvaA): C-2 deoxygenation ↓ ORF25(EvaB): C-3 amination dTDP-3-amino-2,3,6-trideoxy-D-threo-hexopyranos-4-ulose ↓ ORF14(EvaC): C-3 methylation dTDP-3-amino-2,3,6-trideoxy-3-C-methyl-D-erythro-hexopyranos-4-ulose ↓ ORF26(EvaD): C-5 epimerization ↓ ORF24(EvaE): C-4 ketoreduction dTDP-L-epivancosamine
- dvaD (Balhi_00310, Y16952 59344-59961, +): putative dTDP-3-amino-4-keto-2,3,6-trideoxy-3-C-methyl-D-glucose 5-epimerase. dehydrovancosamine; 2.3 modification addition of sugar moiety; EC 5.1.3.-
  PMID 11035791: Deoxysugars in glycopeptide antibiotics: enzymatic synthesis of TDP-L-epivancosamine in chloroeremomycin biosynthesis. (Proc Natl Acad Sci U S A. , 2000) PMID 12077451: Purification, crystallization and preliminary structural studies of dTDP-4-keto-6-deoxy-glucose-5-epimerase (EvaD) from Amycolatopsis orientalis, the fourth enzyme in the dTDP-L-epivancosamine biosynthetic pathway. (Acta Crystallogr D Biol Crystallogr. , 2002) PMID 15159413: The position of a key tyrosine in dTDP-4-Keto-6-deoxy-D-glucose-5-epimerase (EvaD) alters the substrate profile for this RmlC-like enzyme. (J Biol Chem. , 2004) Curator's comment: BLAST id78% Amycolatopsis orientalis (Nocardia orientalis) PCZA361.16 ORF26(EvaD)に相当するentry. --- [PMID: 11035791](2000) dTDP-4-keto-6-deoxy-D-glucoseからdTDP-L-epivancosamineを生合成する5つの酵素を、E.coliで発現・精製し、特徴づけしている。 ORF26でdTDP-3-amino-2,3,6-trideoxy-3-C-methyl-D-erythro-hexopyranos-4-uloseを反応させると、分子量は変わらないがchromatographyだと明らかに異なる化合物をもたらしたことから、ORF26はC-5 epimeraseとして機能すると予測された。C-5での重水素の取り込みで、これを確認している。 すべての結果から提唱されている経路は次の通り。 dTDP-4-keto-6-deoxy-D-glucose ↓ ORF23(EvaA): C-2 deoxygenation ↓ ORF25(EvaB): C-3 amination dTDP-3-amino-2,3,6-trideoxy-D-threo-hexopyranos-4-ulose ↓ ORF14(EvaC): C-3 methylation dTDP-3-amino-2,3,6-trideoxy-3-C-methyl-D-erythro-hexopyranos-4-ulose ↓ ORF26(EvaD): C-5 epimerization ↓ ORF24(EvaE): C-4 ketoreduction dTDP-L-epivancosamine --- [PMID: 12077451] (2002) dTDP-3-amino-4-keto-2,3,6-trideoxy-3-C-methyl-glucose-5-epimerase (EvaD)の結晶
- dpgA (Balhi_00320, Y16952 60179-61297, +): polyketide synthase. type III PKS Dpg; 1.1 PKS
  modules and substrates: C1
  domain order (lower case is inactive): CHS
  PMID 11495926: A polyketide synthase in glycopeptide biosynthesis: the biosynthesis of the non-proteinogenic amino acid (S)-3,5-dihydroxyphenylglycine. (J Biol Chem. , 2001) PMID 15651041: The biosynthesis of vancomycin-type glycopeptide antibiotics--a model for oxidative side-chain cross-linking by oxygenases coupled to the action of peptide synthetases. (Chembiochem. , 2005) Curator's comment: [PMID: 11495926](2001) balhimycinのaglycone構成アミノ酸(S)-3,5-dihydroxyphenylglycine(Dpg)の生合成についての報告。 Dpg生合成のためのPKSとしてdpgAを同定。dpgA mutant株はbalhimycin産生を廃止するが、3,5-dihydroxyphenylacetic acidの補充によって回復する。 DpgAを異種性発現したS. lividans株は、新たに3,5-dihydroxyphenylacetic acidを産生。 DpgA発現S. lividansの培養抽出液と放射性基質を用いて活性を測定。基質としてmalonyl-CoAのみを使用し、単独で3,5-dihydroxyphenylacetic acidを合成することが実証された。 dpgAは3つの下流遺伝子(dpgB-D)とオペロン様構造を形成する。4つの遺伝子すべての異種性同時発現は、S. lividansでの3,5-dihydroxyphenylglyoxylic acidの蓄積を導いた。 --- [PMID: 15651041](2005) dpgA mutantを利用しているが、dpgAの機能解析ではない。 dpgA mutantではbicyclic hexapeptide、bpsC mutantではmonocyclic hexapeptideの蓄積があることから、OxyBによるCD ring形成はBpsB_module 6からBpsC_module 7へのhexapeptideの移動中かその少し前に起こるはずだと述べている。bpsC mutantでbicyclic hexapeptideが検出されないのは、BpsCでのdeletionのせいでOxyAとNRPS複合体の間の相互作用に必須な部位がないからであると説明されうる。 また、dpgA mutantにおいて、7つめのAAとしてDpgの代わりにL-4-hydroxyphenylglycine(Hpg)を含むtricyclic heptapeptideが得られたことから、BpsCとoxygenasesはいくらかの基質寛容性を示す。 Related Reference ACC O52795 NITE Chlor_00280 PmId PMID 11752437: Glycopeptide antibiotic biosynthesis: enzymatic assembly of the dedicated amino acid monomer (S)-3,5
- dpgB (Balhi_00330, Y16952 61294-61947, +): putative enoyl-CoA hydratase. Dpg; 2.1 modification addition of extender units; EC 4.2.1.-
  PMID 11495926: A polyketide synthase in glycopeptide biosynthesis: the biosynthesis of the non-proteinogenic amino acid (S)-3,5-dihydroxyphenylglycine. (J Biol Chem. , 2001) Curator's comment: balhimycinのaglycone構成アミノ酸(S)-3,5-dihydroxyphenylglycine(Dpg)の生合成についての報告。 dpgA-Dを同定している。DpgBのAA配列はDpgDと似ていて、enoyl-CoA hydrataseに類似性がある。また、DpgBCDはそれぞれchloroeremomycin clusterのOrf28, Orf29, Orf30に高い類似性がある。 3,5-dihydroxyphenylacetic acidを産生するPKSをコードするdpgAは、3つの下流遺伝子(dpgB-D)とオペロン様構造を形成する。4つの遺伝子すべての異種性同時発現は、S. lividansでの3,5-dihydroxyphenylglyoxylic acidの蓄積を導いた。 Dpg生合成経路を提唱しているが、DpgBの機能割り当て(hydratase/dehydratase活性)は配列解析に基づいている。DpgA-Dは、基質としてCoA誘導体を使用する酵素に似ているので、CoAで活性化された中間体での生合成経路が考えられている。 Related Reference ACC O52796 NITE Chlor_00290 PmId PMID 11752437: Glycopeptide antibiotic biosynthesis: enzymatic assembly of the dedicated amino acid monomer (S)-3,5-dihydroxyphenylglycine. (Proc Natl Acad Sci U S A. , 2001) Curator's comment: BLAST id82% Amycolatopsis orientalis (Nocardia orientalis) PCZA361.7 ORF28, dpgBに相当するentry. --- chloroeremomycin産生株A. orientalis NRRL 18098由来dpgA-D(もともとはORFs 27-30としてリストされたもの)を、E. coliで発現・精製し、酵素活性と産物同定の実験に使用している。 DpgAはmalonyl-CoAから3,5-dihydroxyphenylacetyl-CoA(DPA-CoA)とCoASHを産生。DPA-CoAはかろうじて検出できる程度だが、DpgBを追加すると劇的に産生促進された。DpgB単独ではmalonyl-CoAを基質として活性を持たない。DpgA/DpgBによるmalonyl-CoA利用のkcat and Km値測定あり。 DpgBの代わりにDpgDを加えてもDpgA活性に影響はなかったが、DpgA/DpgBにDpgDを加えるとさらに2倍の増加が見られた。 DpgB and DpgDは、β-hydroxy acyl-CoA基質→α,β-enoyl-CoAsへの可逆的dehydrationを触媒するcrotonase superfamilyのメンバーに似ていることから、
- dpgC (Balhi_00340, Y16952 61944-63248, +): putative 3,5-dihydroxyphenylacetyl-CoA 1,2-dioxygenase. Dpg; 2.1 modification addition of extender units
  PMID 11495926: A polyketide synthase in glycopeptide biosynthesis: the biosynthesis of the non-proteinogenic amino acid (S)-3,5-dihydroxyphenylglycine. (J Biol Chem. , 2001) Curator's comment: balhimycinのaglycone構成アミノ酸(S)-3,5-dihydroxyphenylglycine(Dpg)の生合成についての報告。 dpgA-Dを同定している。DpgBCDはそれぞれchloroeremomycin clusterのOrf28, Orf29, Orf30に高い類似性がある。 3,5-dihydroxyphenylacetic acidを産生するPKSをコードするdpgAは、3つの下流遺伝子(dpgB-D)とオペロン様構造を形成する。4つの遺伝子すべての異種性同時発現は、S. lividansでの3,5-dihydroxyphenylglyoxylic acidの蓄積を導いた。 Dpg生合成経路を提唱しているが、DpgCの機能割り当ては配列解析に基づいている。DpgA-Dは、基質としてCoA誘導体を使用する酵素に似ているので、CoAで活性化された中間体での生合成経路が考えられている。 Related Reference ACC O52812 NITE Chlor_00300 PmId PMID 11752437: Glycopeptide antibiotic biosynthesis: enzymatic assembly of the dedicated amino acid monomer (S)-3,5-dihydroxyphenylglycine. (Proc Natl Acad Sci U S A. , 2001) PMID 15380180: DpgC is a metal- and cofactor-free 3,5-dihydroxyphenylacetyl-CoA 1,2-dioxygenase in the vancomycin biosynthetic pathway. (Chem Biol. , 2004) Curator's comment: BLAST id84% Amycolatopsis orientalis (Nocardia orientalis) PCZA361.8 ORF29, dpgCに相当するentry. --- [PMID: 11752437](2001) chloroeremomycin産生株A. orientalis NRRL 18098由来dpgA-D(もともとはORFs 27-30としてリストされたもの)を、E. coliで発現・精製し、酵素活性と産物同定の実験に使用している。 DpgAはmalonyl-CoAから3,5-dihydroxyphenylacetyl-CoA(DPA-CoA)とCoASHを産生することがHPLC解析で確認された。DPA-CoAはかろうじて検出できる程度だが、DpgBを追加すると劇的に産生促進された。 DpgA/DpgBの反応にDpgCを追加したときと、合成DPA-CoAとDpgCを反応させたときに、3,5-dihydroxyphenylglyoxylateの産生とCoASHの放出が見られた。 よってDpgCは、DPA-CoA → 3,5-dihydroxy
- dpgD (Balhi_00350, Y16952 63245-64054, +): putative enoyl-CoA hydratase. Dpg; 2.1 modification addition of extender units; EC 4.2.1.-
  PMID 11495926: A polyketide synthase in glycopeptide biosynthesis: the biosynthesis of the non-proteinogenic amino acid (S)-3,5-dihydroxyphenylglycine. (J Biol Chem. , 2001) Curator's comment: balhimycinのaglycone構成アミノ酸(S)-3,5-dihydroxyphenylglycine(Dpg)の生合成についての報告。 dpgA-Dを同定している。DpgBのAA配列はDpgDと似ていて、enoyl-CoA hydrataseに類似性がある。また、DpgBCDはそれぞれchloroeremomycin clusterのOrf28, Orf29, Orf30に高い類似性がある。 3,5-dihydroxyphenylacetic acidを産生するPKSをコードするdpgAは、3つの下流遺伝子(dpgB-D)とオペロン様構造を形成する。4つの遺伝子すべての異種性同時発現は、S. lividansでの3,5-dihydroxyphenylglyoxylic acidの蓄積を導いた。 Dpg生合成経路を提唱しているが、DpgDの機能割り当て(hydratase/dehydratase活性)は配列解析に基づいている。DpgA-Dは、基質としてCoA誘導体を使用する酵素に似ているので、CoAで活性化された中間体での生合成経路が考えられている。 Related Reference ACC O52797 NITE Chlor_00310 PmId PMID 11752437: Glycopeptide antibiotic biosynthesis: enzymatic assembly of the dedicated amino acid monomer (S)-3,5-dihydroxyphenylglycine. (Proc Natl Acad Sci U S A. , 2001) Curator's comment: BLAST id86% Amycolatopsis orientalis (Nocardia orientalis) PCZA361.9 ORF30, dpgDに相当するentry. --- chloroeremomycin産生株A. orientalis NRRL 18098由来dpgA-D(もともとはORFs 27-30としてリストされたもの)を、E. coliで発現・精製し、酵素活性と産物同定の実験に使用している。 DpgAはmalonyl-CoAから3,5-dihydroxyphenylacetyl-CoA(DPA-CoA)とCoASHを産生。DPA-CoAはかろうじて検出できる程度だが、DpgBを追加すると劇的に産生促進された。DpgB単独ではmalonyl-CoAを基質として活性を持たない。DpgA/DpgBによるmalonyl-CoA利用のkcat and Km値測定あり。 DpgBの代わりにDpgDを加えてもDpgA活性に影響はなかったが、DpgA/DpgBにDpgDを加えるとさらに2倍の増加が見られた。 DpgB and DpgDは、β-hydroxy acyl-CoA基質→α,β-enoyl-CoAsへの可逆的dehydrationを触媒するcrotonase superfamilyのメンバーに似ていることから、
- dahp (Balhi_00360, Y16952 64162-65259, +): putative phospho-2-dehydro-3-deoxyheptonate aldolase putative 3-deoxy-D-arabino-heptulosonate 7-phosphate synthase putative DAHP synthase. Bht Hpg Dpg; 2.1 modification addition of extender units; EC 2.5.1.54
  PMID 17693715: The border sequence of the balhimycin biosynthesis gene cluster from Amycolatopsis balhimycina contains bbr, encoding a StrR-like pathway-specific regulator. (J Mol Microbiol Biotechnol. , 2007) PMID 20570618: Increased glycopeptide production after overexpression of shikimate pathway genes being part of the balhimycin biosynthetic gene cluster. (Metab Eng. , 2010) Curator's comment: [PMID: 17693715](2007) vancomycinにとても似たグリコペプチド系抗生物質balhimycinの生合成gene clusterの追加報告。 新たにVanS, VanR, VanY, Bbr, Pdh, Tba, Dahpを同定している。 Dahp(365aa) : DAHP synthase 配列解析から名付けている。 このORFがbalhimycin生合成gene clusterの右側の境界であるとされている。 dahpの上流にBbrは結合しなかった。 --- [PMID: 20570618](2010) 3-deoxy-D-arabino-heptulosonate 7-phosphate synthase (dahp) と prephenate dehydrogenase (pdh)についての特徴づけ。 balhimycinのaglycone骨格となるアミノ酸(Bht, Hpg, Dpg)は、直接的または間接的にshikimate経路に由来する。shikimate経路の律速酵素Dahp synthaseをコードするdahpの追加コピーを発現した株は、グリコペプチド生産性が3倍に改善された。逆にdahpのdeletion mutant株はbalhimycin産生で有意な減少をもたらした。 Related Reference ACC Q6TZ04 PmId Curator's comment: BLAST id60% Amycolatopsis methanolica_aroF Phospho-2-dehydro-3-deoxyheptonate aldolase (EC:2.5.1.54) DAHP-synthaseを2つ(aroG, aroF)もっている。それぞれを発現させ、活性をみたり、何により阻害されるかを確認している。 aroG(DS1:plant-type DAHP synthase[Q6TZ03]) aroF(DS2:E. coli-type DAHP synthase[Q6TZ04]) ACC P0AB91 PmId PMID 1682314: ( , ) PMID 8778789: ( , ) Curator's comment: BLAST id53% Escherichia coli (strain K12)_aroG Phospho-2-dehydro-3-deoxyheptonate aldolase, Phe-sensitive (EC:2.5.1.54)

PKS Type: A: NRPS, B: other, C: TypeIII
Starter Unit: C: malonyl-CoA
Chain Length: C: 4
Sugar Unit: D-glucose, dehydrovancosamine
Classification: Glycopeptide(vancomycin-type)
Activity: Antibacterial
Composition: C66H73Cl2N9O24, Balhimycin

References
Identification and analysis of the balhimycin biosynthetic gene cluster and its use for manipulating glycopeptide biosynthesis in Amycolatopsis mediterranei DSM5908. Pelzer S, Sussmuth R, Heckmann D, Recktenwald J, Huber P, Jung G, Wohlleben W. Antimicrob Agents Chemother. 43 (1999) 1565-73, PMID 10390204
The Biosynthesis of Vancomycin-Type Glycopeptide Antibiotics-New Insights into the Cyclization Steps This work was supported by the Deutsche Forschungsgemeinschaft (SFB 323). We thank M. Schierle, Dr. S. Stevanovic and Prof. H.-G. Rammensee for help with Edman degradation and J. Turner, Prof. B. List and Prof. D. Boger (La Jolla, USA) for discussions on the work. Bischoff D, Pelzer S, Holtzel A, Nicholson GJ, Stockert S, Wohlleben W, Jung G, Sussmuth RD. Angew Chem Int Ed Engl. 40 (2001) 1693-1696, PMID 11353482
A polyketide synthase in glycopeptide biosynthesis: the biosynthesis of the non-proteinogenic amino acid (S)-3,5-dihydroxyphenylglycine. Pfeifer V, Nicholson GJ, Ries J, Recktenwald J, Schefer AB, Shawky RM, Schroder J, Wohlleben W, Pelzer S. J Biol Chem. 276 (2001) 38370-7, PMID 11495926
Glycopeptide biosynthesis in Amycolatopsis mediterranei DSM5908: function of a halogenase and a haloperoxidase/perhydrolase. Puk O, Huber P, Bischoff D, Recktenwald J, Jung G, Sussmuth RD, van Pee KH, Wohlleben W, Pelzer S. Chem Biol. 9 (2002) 225-35, PMID 11880037
Nonribosomal biosynthesis of vancomycin-type antibiotics: a heptapeptide backbone and eight peptide synthetase modules. Recktenwald J, Shawky R, Puk O, Pfennig F, Keller U, Wohlleben W, Pelzer S. Microbiology. 148 (2002) 1105-18, PMID 11932455
The Biosynthesis of Vancomycin-Type Glycopeptide Antibiotics-The Order of the Cyclization Steps This work was supported by the Deutsche Forschungsgemeinschaft (SFB 323) and by a grant of the EU (MEGATOP, QLK3-1999-00650). R. D. S. gratefully acknowledges the support of a Feodor-Lynen Fellowship granted by the Alexander-von-Humboldt Stiftung. We thank Corina Bihlmaier and Volker Pfeifer for help with transformation and Southern hybridization, J. A. Moss (La Jolla (USA)) for critical comments on the manuscript and Prof. Dr. M. E. Maier and Prof. Dr. H.-P. Fiedler (Tubingen) for generous support. Bischoff D, Pelzer S, Bister B, Nicholson GJ, Stockert S, Schirle M, Wohlleben W, Jung G, Sussmuth RD. Angew Chem Int Ed Engl. 40 (2001) 4688-4691, PMID 12404385
Vancomycin assembly: nature's way. Hubbard BK, Walsh CT. Angew Chem Int Ed Engl. 42 (2003) 730-65, PMID 12596194
Structure of the TDP-epi-vancosaminyltransferase GtfA from the chloroeremomycin biosynthetic pathway. Mulichak AM, Losey HC, Lu W, Wawrzak Z, Walsh CT, Garavito RM. Proc Natl Acad Sci U S A. 100 (2003) 9238-43, PMID 12874381
Mutasynthesis of glycopeptide antibiotics: variations of vancomycin's AB-ring amino acid 3,5-dihydroxyphenylglycine. Weist S, Kittel C, Bischoff D, Bister B, Pfeifer V, Nicholson GJ, Wohlleben W, Sussmuth RD. J Am Chem Soc. 126 (2004) 5942-3, PMID 15137740
Biosynthesis of chloro-beta-hydroxytyrosine, a nonproteinogenic amino acid of the peptidic backbone of glycopeptide antibiotics. Puk O, Bischoff D, Kittel C, Pelzer S, Weist S, Stegmann E, Sussmuth RD, Wohlleben W. J Bacteriol. 186 (2004) 6093-100, PMID 15342578
Precursor-directed biosynthesis for the generation of novel glycopetides. Stegmann E, Bischoff D, Kittel C, Pelzer S, Puk O, Recktenwald J, Weist S, Sussmuth R, Wohlleben W. Ernst Schering Res Found Workshop. (2005) 215-32, PMID 15645723
The biosynthesis of vancomycin-type glycopeptide antibiotics--a model for oxidative side-chain cross-linking by oxygenases coupled to the action of peptide synthetases. Bischoff D, Bister B, Bertazzo M, Pfeifer V, Stegmann E, Nicholson GJ, Keller S, Pelzer S, Wohlleben W, Sussmuth RD. Chembiochem. 6 (2005) 267-72, PMID 15651041
Comparative analysis and insights into the evolution of gene clusters for glycopeptide antibiotic biosynthesis. Donadio S, Sosio M, Stegmann E, Weber T, Wohlleben W. Mol Genet Genomics. 274 (2005) 40-50, PMID 16007453
Genetic analysis of the balhimycin (vancomycin-type) oxygenase genes. Stegmann E, Pelzer S, Bischoff D, Puk O, Stockert S, Butz D, Zerbe K, Robinson J, Sussmuth RD, Wohlleben W. J Biotechnol. 124 (2006) 640-53, PMID 16730832
The small MbtH-like protein encoded by an internal gene of the balhimycin biosynthetic gene cluster is not required for glycopeptide production. Stegmann E, Rausch C, Stockert S, Burkert D, Wohlleben W. FEMS Microbiol Lett. 262 (2006) 85-92, PMID 16907743
Phylogenetic analysis of condensation domains in NRPS sheds light on their functional evolution. Rausch C, Hoof I, Weber T, Wohlleben W, Huson DH. BMC Evol Biol. 7 (2007) 78, PMID 17506888
The border sequence of the balhimycin biosynthesis gene cluster from Amycolatopsis balhimycina contains bbr, encoding a StrR-like pathway-specific regulator. Shawky RM, Puk O, Wietzorrek A, Pelzer S, Takano E, Wohlleben W, Stegmann E. J Mol Microbiol Biotechnol. 13 (2007) 76-88, PMID 17693715
The ABC transporter Tba of Amycolatopsis balhimycina is required for efficient export of the glycopeptide antibiotic balhimycin. Menges R, Muth G, Wohlleben W, Stegmann E. Appl Microbiol Biotechnol. 77 (2007) 125-34, PMID 17823795
Phosphate-controlled regulator for the biosynthesis of the dalbavancin precursor A40926. Alduina R, Lo Piccolo L, D'Alia D, Ferraro C, Gunnarsson N, Donadio S, Puglia AM. J Bacteriol. 189 (2007) 8120-9, PMID 17873036
The role of cep15 in the biosynthesis of chloroeremomycin: reactivation of an ancestral catalytic function. Truman AW, Fan Q, Rottgen M, Stegmann E, Leadlay PF, Spencer JB. Chem Biol. 15 (2008) 476-84, PMID 18482700
Chapter 18. Molecular genetic approaches to analyze glycopeptide biosynthesis. Wohlleben W, Stegmann E, Sussmuth RD. Methods Enzymol. 458 (2009) 459-86, PMID 19374994
The thioesterase Bhp is involved in the formation of beta-hydroxytyrosine during balhimycin biosynthesis in Amycolatopsis balhimycina. Mulyani S, Egel E, Kittel C, Turkanovi